hsa-miR-6868-5p
Homo sapiens, miRTarBase

Content: experimentally tested microRNA to target interactions; genes are those of the organism named

Weak evidence from HITS-CLIP, PMID 19536157 (2):
- ADCYAP1 (adenylate cyclase activating polypeptide 1)
- CDC27 (cell division cycle 27)

Weak evidence from HITS-CLIP, PMID 23313552 (3):
JARID2, RPL37A, SLC6A8

Weak evidence from HITS-CLIP, PMID 23824327 (6):
- SSX5 (SSX family member 5)
- DPF2 (double PHD fingers 2)
- ERCC6L (ERCC excision repair 6 like DNA helicase)
- GNL1 (G protein nucleolar 1)
- ZKSCAN2 (zinc finger with KRAB and SCAN domains 2)
- CLIC5 (CLIC family member 5)

Weak evidence from HITS-CLIP, PMID 27418678 (2):
- MAPKAPK2 (MAPK activated protein kinase 2)
- OCIAD2 (OCIA domain containing 2)

Weak evidence from HITS-CLIP, PMID 28735896 (1):
MYH15

Weak evidence from PAR-CLIP, PMID 20371350 (2):
LINC02907 E2F3

Weak evidence from PAR-CLIP, PMID 21572407 (5):
CDK6, PNISR, RNASEH1, SUMO1, ZBTB41

Weak evidence from PAR-CLIP, PMID 22012620 (7):
- C6orf89 (chromosome 6 open reading frame 89)
- ERI1 (exoribonuclease 1)
- GMDS (GDP-mannose 4,6-dehydratase)
- HNRNPA1 (heterogeneous nuclear ribonucleoprotein A1)
- PAFAH1B2 (platelet activating factor acetylhydrolase 1b catalytic subunit 2)
- SLC8A3 (solute carrier family 8 member A3)
- TNPO1 (transportin 1)

Weak evidence from PAR-CLIP, PMID 22100165 (2):
ZNRF2 GMFB

Weak evidence from PAR-CLIP, PMID 23446348 (14):
AMD1, CREBZF, FAM182B, GOLGA7, KLHL15, LTAP1, MRGBP, PRNP, RRAGD, RTL8A, SAR1A, UBL4A, WASL, ZNF644

Weak evidence from PAR-CLIP, PMID 23592263 (11):
HES7, BTG2, RAI1, COPZ1, TEAD1, TMEM109, SDC4, HDLBP, CHAC1, SYNGR2, ZNF710

Weak evidence from PAR-CLIP, PMID 24398324 (1):
- TXNIP (thioredoxin interacting protein)

Weak evidence from PAR-CLIP, PMID 26701625 (7):
- CFL1 (cofilin 1)
- KLHDC10 (kelch domain containing 10)
- NFIC (nuclear factor I C)
- NLE1 (notchless homolog 1)
- PDXK (pyridoxal kinase)
- SHOX2 (SHOX homeobox 2)
- TRPV2 (transient receptor potential cation channel subfamily V member 2)

Weak evidence from PAR-CLIP, PMID 27292025 (5):
MPHOSPH9 RPL41 VSTM4 RDH11 NDUFAF3
